Organism: Bos taurus
Type: enzyme
EC: 3.1.4.35
General function: Involved in 3',5'-cyclic-GMP phosphodiesterase activity
Specific function: Plays a role in signal transduction by regulating the intracellular concentration of cyclic nucleotides. This phosphodiesterase catalyzes the specific hydrolysis of cGMP to 5'-GMP (PubMed:8530505). Specifically regulates nitric-oxide-generated cGMP (By similarity).

Reactions:
Guanosine 2',3'-cyclic phosphate + Water => Guanosine monophosphate

Associated metabolites:
Magnesium; Cobalt; Cyclic GMP; Manganese; Guanosine monophosphate

Pathways:
3',5'-cyclic GMP degradation; GMP from 3',5'-cyclic GMP: step 1/1; Purine Metabolism (SMP0087239)

Protein: cGMP-specific 3',5'-cyclic phosphodiesterase (gene PDE5A, UniProt Q28156, BMDBP00434)